The Uncharacterized Bacterial Protein-16 (UBP16) Family (TC 9.B.270)

Transporter Classification Database family. Class 9: Incompletely Characterized Transport Systems; subclass 9.B: Putative transport proteins.

The Uncharacterized Bacterial Protein-16 (UBP16) Family

This family is large, and protein members within it are fairly large with 5 or 6 TMSs in a 2 + 3 or 3 + 3 TMS arrangement. They contain a phage shock protein C (PspC) domain.